Organism: Mus musculus
Source: TRRUST v2
Content: regulatory links found by sentence-based text mining and checked by hand

Repressed targets (2):
- Nkx2-1 (NK2 homeobox 1): PMID 18239190
- Scgb1a1 (secretoglobin, family 1A, member 1): PMID 11358962, 20553735

Targets reported both ways (1):
- Sftpc (surfactant associated protein C): PMID 20553735, 18239190

Transcription factor: Foxp2 (forkhead box P2)
